Valsartan (PW124603)

Organism: Homo sapiens
Category: Metabolic

Summary
Valsartan undergoes minimal liver metabolism and is not biotransformed to a high degree, as only approximately 20% of a single dose is recovered as metabolites. The primary metabolite, accounting for about 9% of dose, is valeryl 4-hydroxy valsartan. In vitro metabolism studies involving recombinant CYP 450 enzymes indicated that the CYP 2C9 isoenzyme is responsible for the formation of valeryl-4-hydroxy valsartan. Valsartan does not inhibit CYP 450 isozymes at clinically relevant concentrations. CYP 450 mediated drug interaction between valsartan and coadministered drugs are unlikely because of the low extent of metabolism. (DrugBank)

Proteins
Solute carrier organic anion transporter family member 1B3 (SLCO1B3, Q9NPD5); Canalicular multispecific organic anion transporter 1 (ABCC2, Q92887); Cytochrome P450 2C9 (CYP2C9, P11712)

Compounds and other labels in the diagram
Valsartan

References
PMID 29126136